1,2-dipalmitoyl-phosphatidylserine (cpd23595) in ModelSEED biochemistry

formula C38H73NO10P, charge -1, mass 735.0; SMILES CCCCCCCCCCCCCCCC(=O)OC[C@H](COP(=O)([O-])OC[C@H]([NH3+])C(=O)[O-])OC(=O)CCCCCCCCCCCCCCC; InChIKey KLFKZIQAIPDJCW-GPOMZPHUSA-M

Synonyms: phosphatidylserine (dihexadecanoyl, n-C16:0)

MetaCyc CPD-12817

Formed in:
- H2O [inside] + ATP [inside] + 1,2-dipalmitoyl-phosphatidylserine [inside] => ADP [inside] + Phosphate [inside] + H+ [inside] + 1,2-dipalmitoyl-phosphatidylserine [outside] (rxn18200, EC 3.6.3.1)
- L-Serine + CDP-1,2-dipalmitoylglycerol <=> CMP + H+ + 1,2-dipalmitoyl-phosphatidylserine (rxn37005, EC 2.7.8.8)
- L-Serine + 1,2-dipalmitoyl-phosphatidyl-ethanolamine <=> Aminoethanol + 1,2-dipalmitoyl-phosphatidylserine (rxn37193, EC 2.7.8.29)
Consumed in:
- H+ + 1,2-dipalmitoyl-phosphatidylserine => CO2 + 1,2-dipalmitoyl-phosphatidyl-ethanolamine (rxn36959, EC 4.1.1.65)
- Lipid IV(A) + 1,2-dipalmitoyl-phosphatidylserine <=> lipid IVB + 2-palmitoyl-sn-glycero-3-phosphoserine (rxn60041)